# ADAM3A protein (gene ADAM3A, UniProt A5D7M5, BMDBP02317)

Organism: Bos taurus
Type: enzyme
General function: Involved in metalloendopeptidase activity

## Associated metabolites
Zinc